SEMA4C (Homo sapiens): relations recorded in Comparative Toxicogenomics Database
This database curates links between chemicals and genes. Its gene-to-gene pairs are inferred by rule, often only because both genes are linked to the same chemical, so the cited papers may not show a direct effect.

SEMA4C has its expression controlled by NOG [PMID 27188386].
SEMA4C is affected by 1-chloro-2,4-dinitrobenzene [PMID 16314067]; Arsenic [PMID 25304211]; CGP 52608 [PMID 28238834]; FR900359 [PMID 37730182]; S-(1,2-dichlorovinyl)-L-cysteine [PMID 35811015]; aflatoxin B1 [PMID 30157460]; arsenite(3-) [PMID 23974009]; benzo[a]pyrene [PMID 27901495]; butanal [PMID 26079696]; cisplatin [PMID 27594783]; cyclosporin A [PMID 25562108]; diazinon [PMID 22964155]; dorsomorphin [PMID 27188386]; doxorubicin [PMID 29803840]; lipopolysaccharide [PMID 35811015]; nickel sulfate [PMID 16314067]; ozone [PMID 23033980]; paracetamol [PMID 29067470, 33387578]; phenylmercury acetate [PMID 26272509, 27188386]; triclosan [PMID 30510588]; valproic acid [PMID 23179753, 25979313, 27188386, 28001369, 29154799]; vorinostat [PMID 27188386].
SEMA4C is in a complex with RORA.